Ligand: GW791343
Type: synthetic organic

Targets:
P2X7 [P2RX7] (allosteric modulator, negative; human; PMID 18071294, 18660826)
P2X7 [P2rx7] (allosteric modulator, positive; rat; PMID 18071294, 18660826)